Reaction: S-adenosyl-L-homocysteine (MNXM1102167) + O-methyl gibberellin A4 (MNXM1107948) = gibberellin A4 (MNXM1106020) + S-adenosyl-L-methionine (MNXM1363767)
Mass and charge balanced.

The same reaction in each source database:
- Rhea: gibberellin A4 + S-adenosyl-L-methionine = O-methyl gibberellin A4 + S-adenosyl-L-homocysteine

Names: gibberellin A9 O-methyltransferase; gibberellin A4 carboxyl methyltransferase
EC numbers: 2.1.1.275 (gibberellin A9 O-methyltransferase); 2.1.1.276 (gibberellin A4 carboxyl methyltransferase)
Source identifiers: Rhea 36107
MetaNetX MNXR192289
